Proposed model illustrating the function and mechanism of lipid metabolism in AKI
Relieving lipid accumulation through UCP1 suppresses the progression of acute kidney injury by promoting the AMPK/ULK1/autophagy pathway. Wei Xiong, et al. Theranostics. 2021;11(10):4637-4654. PMC7978316, F9

Proposed model illustrating the function and mechanism of lipid metabolism in AKI. Elevated lipid accumulation occurs in the renal tubules of AKI patients. UCP1 can eliminate abnormally accumulated lipids through lipid browning. UCP1-induced lipid removal activates AMPK/ULK1 pathway-mediated autophagy, thereby reducing the inflammatory response and apoptosis of tubule cells, ultimately recovering kidney function. LD, lipid droplets.

Possible Homo sapiens genes, matched automatically to the figure's text: SPEN, UCP1, PRKAA1, PRKAA2, PRKAB1, PRKAB2, PRKAG1, PRKAG2, PRKAG3, ULK1, ATP8A2
